Reaction: alpha-L-fucose 1-phosphate (MNXM1107991) = 2 H(+) (MNXM1) + (S)-lactaldehyde (MNXM732880) + dihydroxyacetone phosphate (MNXM77)
Mass and charge balanced.
Compounds:
- alpha-L-fucose 1-phosphate (MNXM1107991; chebi:6220), C6H13O8P, charge 0, SMILES C[C@@H]1O[C@@H](OP(=O)(O)O)[C@@H](O)[C@H](O)[C@@H]1O
- H(+) (MNXM1; mnx:PROTON), H, charge 1, SMILES [H+]
- (S)-lactaldehyde (MNXM732880; chebi:18041), C3H6O2, charge 0, SMILES C[C@H](O)C=O
- dihydroxyacetone phosphate (MNXM77; chebi:57642), C3H5O6P, charge -2, SMILES O=C(CO)COP(=O)([O-])[O-]

The same reaction in each source database:
- SABIO-RK: L-Fuculose 1-phosphate = Glycerone phosphate + L-Lactaldehyde

Names: L-fuculose-phosphate aldolase
EC numbers: 4.1.2.17 (L-fuculose-phosphate aldolase)
Source identifiers: SABIO-RK 2229
MetaNetX MNXR153529
